Curated chemical-gene interactions, Comparative Toxicogenomics Database
Organism: Homo sapiens

Interactions in context:
- the compound affects the reaction [GUSB protein affects the reaction [Benzo(a)pyrene results in increased expression of CYP1A1 mRNA]] (PMID 26438400)

Effects on cell and tissue processes:
- [Hydrogen Peroxide affects carbohydrate metabolic process] which results in increased abundance of the compound, in Myocytes, Cardiac, Cell Line, Transformed (PMID 35227738)

Compound: mannose-6-phosphate (MeSH C027693)
